A compound

[Properties]
- Formula: C11H15NO2
- Exact mass: 193.1103
- Mol weight: 193.24

[Classification]
- Phytochemical compounds > Alkaloids > Alkaloids derived from tyrosine > Isoquinoline alkaloids

Name of this compound: Heliamine
KEGG compound C09460

[Cross-references]
- CAS: 1745-07-9
- PubChem: 11651
- KNApSAcK: C00001865
- NIKKAJI: J263.656E
